zavegepant
Type: synthetic organic, approved drug

Targets:
1. CGRP receptor [CALCRL|RAMP1] (antagonist; pKi 10.6; human; PMID 33096162)
2. CGRP receptor [CALCRL|RAMP1] (antagonist; pKB 10.7; human; PMID 23632269)